One subsystem of OptFlux repository model iTZ479, a genome-scale metabolic model of Thermotoga maritima MSB8: 7 reactions and 7 genes.

reaction | equation | compartment | EC | gene rule | PMID
alpha-glucuronidase, de-branching xylan | H2O + Xylan (4 backbone units, 1 glcur side chain) <=> D-Glucuronate + xylotetraose | cytoplasm | - | TM_0055 or TM_0434 | -
exo-xylosidase | 3 H2O + xylotetraose <=> 4 D-Xylose | cytoplasm | - | TM_0025 or TM_0076 | -
xylose isomerase | D-Xylose <=> D-Xylulose | cytoplasm | 5.3.1.5 | TM_1667 | -
exo-xylosidase | 2 H2O + xylotriose <=> 3 D-Xylose | cytoplasm | - | TM_0025 or TM_0076 | -
exo-xylosidase | H2O + Xylobiose <=> 2 D-Xylose | cytoplasm | - | TM_0025 or TM_0076 | -
xylanase (endo-acting) (extracellular) | H2O + Xylan (12 backbone units, 3 glcur side chain) => Xylan (4 backbone units, 1 glcur side chain) + Xylan (8 backbone units, 2 glcur side chain) | extracellular | - | TM_0070 or TM_0061 | -
xylanase (endo-acting) (extracellular) | H2O + Xylan (8 backbone units, 2 glcur side chain) => 2 Xylan (4 backbone units, 1 glcur side chain) | extracellular | - | TM_0061 or TM_0070 | -

Subsystem: Xylan Metabolism